AOX1: pathway-derived functional interactions
Reactome functional interaction network. Organism: Homo sapiens.

AOX1 is acted on by [expression control] SP1, SP3.